dhs-16, Protein DHS-16 (Caenorhabditis elegans)

Lipid-related gene in the LIPID MAPS Proteome Database (LMP008007). Gene ID 178983. UniProt O16881.

Synonyms: CELE_C10F3.2
EC Number: 1.1.1.-
Function: 3 beta-hydroxysteroid dehydrogenase that converts 3 beta-hydroxysteroids to 3-ketosteroids, an essential step in the production of delta(7)-dafachronic acid from cholesterol. Dafachronic acids bind directly to the nuclear hormone receptor (NHR) daf-12, suppressing dauer formation and inducing reproductive growth. Required for longevity in the absence of the germline. {ECO:0000269 PubMed:22505847}.
Pathway: Steroid hormone biosynthesis; dafachronic acid biosynthesis. {ECO:0000269 PubMed:22505847}.
Similarity: Belongs to the short-chain dehydrogenases/reductases (SDR) family. {ECO:0000305}.
Subcellular Location: Membrane {ECO:0000305}; Multi-pass membrane protein {ECO:0000305}.
Tissue Specificity: Strongly expressed in the hypodermis and posterior pharyngeal bulb and in a number of unidentified neurons of the head and tail. {ECO:0000269 PubMed:22505847}.
GO function: steroid dehydrogenase activity (IDA)
GO process: cholesterol metabolic process (IEA); oxidation-reduction process (IDA)
GO component: integral component of membrane (IEA)
Domains: Glucose/ribitol dehydrogenase; NAD(P)-binding domain; Short-chain dehydrogenase/reductase SDR; Short-chain dehydrogenase/reductase, conserved site